Text mining of the figure suggests these Homo sapiens genes: CGAS, TBK1, IRF3

Caption: Damaged nuclear DNA export, sensing and clearance in aging-related inflammation. Left, schematic showing nuclear-autophagy-lysosome DNA clearance pathway in which nuclear DNA trafficked to cytosol is enclosed by autophagosomes and delivered to lysosomes for degradation by DNASE2A. Excess extranuclear DNA accumulated upon increased DNA damage (old cells), deficit repair (AT), deformed nuclear barrier (HGPS), or defective degradation (Dnase2a-/-), can activate innate DNA sensing cGAS-cGAMP-STING pathway and induce aging-associated IFN response and inflammation. Right, immunofluorescent images of anti-dsDNA staining (green) in replicative senescent (SEN), AT and HGPS human fibroblasts. Pseudo-colored (red) overlaid to enhance visualization of lobulated nuclear envelop and excess extranuclear DNA burden in forms of buds, speckles and large aggregates (asterisk in AT); N, nucleus.
Paper: Damaged DNA marching out of aging nucleus. Nir Hacohen, et al. Aging (Albany NY). 2019 Oct 15;11(19):8039-8040. PMC6814598, F1
Pathway figure: Damaged nuclear DNA export, sensing and clearance in aging-related inflammation
